TreR regulon
Vibrio shilonii AK1, RegPrecise 3

Biological process: Trehalose utilization
Effector: Trehalose-6-phosphate
Regulator family: LacI
Regulator locus tag: VSAK1_10528
Regulog: TreR - Vibrionales
Regulator type: Transcription factor
Regulation mode: repressor
Size: 2 genes in 1 operons
Method: comparative genomics reconstruction; positions are relative to the first gene's start codon

Regulated operons:
- treB-treC. Site: TAATGGGAATGTTCCCATTT at -159 (score 6.9). Genes: treB (VSAK1_10523): PTS system, trehalose-specific IIB component (EC 2.7.1.69) / PTS system, trehalose-specific IIC component (EC 2.7.1.69); treC (VSAK1_10518): Trehalose-6-phosphate hydrolase (EC 3.2.1.93).
